Actr2 (MGI:MGI:1913963)
GO-CAM causal activity model. Organism: Mus musculus.

Annotated activities:
- Actr2 acts causally upstream of or within establishment or maintenance of cell polarity (occurs in oocyte) [genetic interaction: PMID 21494665]
- Actr2 acts causally upstream of or within actin cytoskeleton organization (occurs in oocyte) [mutant phenotype: PMID 21874009]
- Actr2 acts causally upstream of or within meiotic cell cycle (occurs in oocyte) [genetic interaction: PMID 21494665]
- Actr2 acts causally upstream of or within cilium assembly [sequence orthology: PMID 22684256]
- Actr2 acts causally upstream of or within meiotic chromosome movement towards spindle pole [genetic interaction: PMID 23439682]
- Actr2 acts causally upstream of or within spindle localization (occurs in oocyte) [genetic interaction: PMID 21494665]
- Actr2 acts causally upstream of or within asymmetric cell division [genetic interaction: PMID 21494665]
- Actr2 acts causally upstream of or within cellular response to type II interferon [genetic interaction: PMID 19144319]
- Actr2 acts causally upstream of or within cytosolic transport (occurs in oocyte) [mutant phenotype: PMID 21874009]
- Actr2 acts causally upstream of or within meiotic cytokinesis (occurs in oocyte) [genetic interaction: PMID 21494665]
- Actr2 has protein binding; input Spag6l [physical interaction: PMID 31146259]
Other statements:
- Actr2 (located in actin cap (part of oocyte)) [direct assay: PMID 21874009]
- Actr2 (located in cell cortex (part of oocyte)) [direct assay: PMID 21494665]
- Actr2 (located in cytoplasm) [sequence orthology: PMID 22684256]